Acetylthiocholine
Canis lupus familiaris, Comparative Toxicogenomics Database, MeSH D000122

Interactions in context:
- ACHE protein results in increased hydrolysis of Acetylthiocholine (PMID 22407886)
